# leukocyte-specific transcript 1 protein
KEGG ortholog K26524
Symbol: LST1

Genes in model organisms
Homo sapiens (human): LST1
